MIBiG BGC0000136: rifamycin

Organism: Amycolatopsis mediterranei S699 (NCBI taxon 713604)
Biosynthetic class: PKS
Locus: AF040570.3
Annotation: completeness unknown, quality questionable.

Compounds
- rifamycin: C37H47NO12, 697.3098 Da; SMILES C[C@H]1/C=C/C=C(\C(=O)NC2=CC(=C3C(=C2O)C(=C(C4=C3C(=O)[C@](O4)(O/C=C/[C@@H]([C@H]([C@H]([C@@H]([C@@H]([C@@H]([C@H]1O)C)O)C)OC(=O)C)C)OC)C)C)O)O)/C; bioactivity: antibacterial; database ids pubchem:6324616

Genes, in cluster order
- rplJ (AAS07738.1): RplJ
- rplL (AAS07739.1): RplL
- AAS07740.1: putative ABC transporter ATP-binding protein. predicted role: transport
- AAS07741.1: putative ABC-transporter integral membrane protein
- AAS07742.1: putative ABC-transporter permease
- AAS07743.1: putative secreted protein
- AAS07744.1: putative lipoprotein
- AAS07745.1: putative lipoprotein
- AAS07746.1: putative secreted protein
- AAS07747.1: putative secreted protein
- AAS07748.1: putative secreted protein
- AAS07749.1: putative membrane protein
- AAS07750.1: putative integral membrane protein
- AAS07751.1: hypothetical protein
- AAC01706.1: unknown. predicted role: biosynthetic, additional
- rifS (AAS07752.1): RifS. predicted role: biosynthetic, additional
- rifT (AAC01707.1): RifT
- AAC01708.1: unknown
- AAS07753.1: hypothetical protein
- AAC01709.1: putative cytochrome P450-like protein. predicted role: biosynthetic, additional; domains p450
- rifA (AAC01710.1): RifA. predicted role: biosynthetic; domain order CAL_domain - ACP - PKS_KS(Modular-KS) - PKS_AT - PKS_DH - PKS_KR - ACP - PKS_KS(Modular-KS) - PKS_AT - ACP - PKS_KS(Modular-KS) - PKS_AT - PKS_KR - PKS_PP - PKS_Docking_Cterm
- rifB (AAC01711.1): RifB. predicted role: biosynthetic; domain order PKS_KS(Modular-KS) - PKS_AT - PKS_DH - PKS_KR - PKS_PP - PKS_KS(Modular-KS) - PKS_AT - PKS_DH - PKS_KR - ACP - PKS_KS(Modular-KS) - PKS_AT - PKS_DH - PKS_KR - PKS_PP
- rifC (AAC01712.2): RifC. predicted role: biosynthetic; domain order PKS_KS(Modular-KS) - PKS_AT - PKS_DH - PKS_KR - ACP - PKS_Docking_Cterm
- rifD (AAC01713.1): RifD. predicted role: biosynthetic; domain order PKS_Docking_Nterm - PKS_KS(Modular-KS) - PKS_AT - PKS_DH - PKS_KR - ACP - PKS_Docking_Cterm
- rifE (AAC01714.1): RifE. predicted role: biosynthetic; domain order PKS_Docking_Nterm - PKS_KS(Modular-KS) - PKS_AT - PKS_DH - PKS_KR - PKS_PP - PKS_KS(Modular-KS) - PKS_AT - PKS_DH - PKS_KR - PKS_PP
- rifF (AAC01715.1): RifF
- AAC01716.1: hypothetical protein
- rifG (AAC01717.1): RifG. predicted role: biosynthetic, additional; domains DHQ_synthase
- rifH (AAC01718.1): RifH
- rifI (AAC01719.1): RifI
- rifK (AAC01720.1): RifK. predicted role: biosynthetic, additional; domain order Aminotran_1_2
- rifL (AAS07754.1): RifL. predicted role: biosynthetic, additional
- rifM (AAC01721.1): RifM. predicted role: biosynthetic, additional
- rifN (AAC01722.2): RifN. predicted role: other
- rifO (AAC01723.1): RifO. predicted role: biosynthetic, additional; domains PIG-L
- AAC01724.1: putative esterase. predicted role: biosynthetic, additional
- rifP (AAC01725.1): RifP. predicted role: transport
- rifQ (AAC01726.1): RifQ. predicted role: regulatory
- AAC01727.1: hypothetical protein
- AAC01728.1: putative cytochrome P450 oxidoreductase. predicted role: biosynthetic, additional; domains p450
- AAC01729.1: putative cytochrome P450 monooxygenase. predicted role: biosynthetic, additional; domains p450
- AAC01730.1: putative dNTP-hexose dehydratase. predicted role: biosynthetic, additional; domains DegT_DnrJ_EryC1, Aminotran_1_2, Aminotran_5
- AAC01731.1: putative dNTP-hexose glycosyltransferase. predicted role: biosynthetic, additional; domains MGT
- AAS07755.1: putative dNTP-hexose 3,5-epimerase. predicted role: biosynthetic, additional; domains dTDP_sugar_isom
- AAC01732.1: dNTP-hexose 3,5 epimerase. predicted role: biosynthetic, additional; domains dTDP_sugar_isom
- AAS07756.1: putative aminotransferase. predicted role: biosynthetic, additional; domain order Aminotran_3
- AAC01733.1: dNTP-hexose aminotransferase. predicted role: biosynthetic, additional; domain order Aminotran_3
- AAC01734.1: putative dNTP-hexose 3-ketoreductase. predicted role: biosynthetic, additional
- AAC01735.3: putative flavin-dependent oxidoreductase. predicted role: biosynthetic, additional
- AAG52987.1: putative alpha-chain alkanal monooxygenase. predicted role: other
- AAG52988.1: putative 2,3-dehydratase
- AAG52989.1: putative 3-(3-hydroxylphenyl) propionate hydroxylase. predicted role: biosynthetic, additional
- AAG52990.1: putative polyketide associated protein
- rifR (AAG52991.1): RifR. predicted role: biosynthetic, additional; domain order Thioesterase
- AAC01737.2: putative cytochrome P450 monooxygenase. predicted role: biosynthetic, additional; domains p450
- AAC01738.1: C-27 O-methyltransferase. predicted role: biosynthetic, additional; domain order oMT
- AAS07757.1: putative transketolase A subunit. predicted role: biosynthetic, additional; domains TPP_enzyme_C
- AAC01739.2: putative transketolase B subunit. predicted role: biosynthetic, additional
- AAC01740.2: putative cytochrome P450 monooxygenase. predicted role: biosynthetic, additional; domains p450
- rifJ (AAS07762.1): aminodehydroquinate dehydratase
- AAS07758.1: putative regulatory protein. predicted role: regulatory
- AAS07759.1: hypothetical protein
- rpoB (AAS07760.1): RpoB
- rpoC (AAS07761.1): RpoC

References: PMID 9512878, PMID 9497318, PMID 11278540